MNXR159852: Very long O-antigen consisting of 100 repeat units group O:17 to lipopolysaccharide ligase

Reaction: Extracellular lipopolysaccharide group O:17 with a very long O antigen polysaccharide + undecaprenyl diphosphate = Periplasmic O antigen group O:17 polysaccharide with a very long chain length (100 repeat units) + Core oligosaccharide lipid A
Not balanced or not checked.
Compounds:
- Extracellular lipopolysaccharide group O:17 with a very long O antigen polysaccharide (MNXM1092089; biggM:LPS17_VL)
- undecaprenyl diphosphate (MNXM1364680; chebi:53042), C55H92O7P2, charge 0, SMILES CC(C)=CCCC(C)=CCCC(C)=CCCC(C)=CCCC(C)=CCCC(C)=CCCC(C)=CCCC(C)=CCCC(C)=CCCC(C)=CCCC(C)=CCOP(=O)(O)OP(=O)(O)O
- Periplasmic O antigen group O:17 polysaccharide with a very long chain length (100 repeat units) (MNXM1092297; biggM:OA17_VL)
- Core oligosaccharide lipid A (MNXM47647; biggM:colipa), C176H307N2O100P4, charge -7, SMILES CCCCCCCCCCCCCC(=O)OC(CCCCCCCCCCC)CC(=O)OC1C(NC(=O)CC(CCCCCCCCCCC)OC(=O)CCCCCCCCCCC)C(OCC2OC(OP(=O)([O-])O)C(NC(=O)CC(O)CCCCCCCCCCC)C(OC(=O)CC(O)CCCCCCCCCCC)C2O)OC(COC2(C(=O)[O-])CC(OC3(C(=O)[O-])CC(OC4(C(=O)[O-])CC(O)C(O)C(C(O)CO)O4)C(OC4OC(C)C(O)C(O)C4O)C(C(O)CO)O3)C(OC3OC(C(O)CO)C(OP(=O)([O-])O)C(OC4OC(C(O)COC5OC(C(O)CO)C(O)C(O)C5O)C(OP(=O)([O-])O)C(OC5OC(COC6OC(CO)C(O)C(O)C6O)C(O)C(OC6OC(CO)C(O)C(O)C6OC6OC(COC7OC(C(O)CO)C(O)C(O)C7O)C(O)C(O)C6O)C5O)C4O)C3O)C(C(O)CO)O2)C1OP(=O)([O-])O

The same reaction in each source database:
- BiGG OA17LVL (Very long O-antigen consisting of 100 repeat units group O:17 to lipopolysaccharide ligase): H+ + Undecaprenyl diphosphate + Extracellular lipopolysaccharide group O:17 with a very long O antigen polysaccharide = Core oligosaccharide lipid A + Periplasmic O antigen group O:17 polysaccharide with a very long chain length (100 repeat units)
